R-Methylmalonate-semialdehyde (cpd16975) in ModelSEED biochemistry

formula C4H5O3, charge -1, mass 101.0

Formed in:
- NAD + 3-Hydroxyisobutyrate <=> NADH + H+ + R-Methylmalonate-semialdehyde (rxn13422)
Consumed in:
- NAD + CoA + R-Methylmalonate-semialdehyde <=> NADH + CO2 + Propionyl-CoA (rxn13496)